Organism: Mus musculus

Ligands in cell-cell communication lists:
1. Dsg2 (Desmoglein-2): listed by NicheNet v1; predicted
2. Jag2 (Protein jagged-2): listed by NicheNet v1; predicted
3. Tnf (Tumor necrosis factor): listed by NicheNet v1; predicted

Receptor: Pcdh7